Caption: Cellular actions of E2 in POMC neurons. Schematic overview of the E2-mediated modulation of Gαi,o-coupled (μ-opioid and GABAB) receptors via a membrane-associated receptor (mER) in hypothalamic POMC neurons. E2 binds to a mER that is Gαq-coupled to activate phospholipase C (PLC) and catalyzes the hydrolysis of membrane-bound phosphatidylinositol 4,5-biphosphate (PIP2) to inositol 1,4,5 triphosphate (IP3) and diacylglycerol (DAG). Calcium is released from intracellular stores (endoplasmic reticulum) by IP3, and DAG activates PKCδ. Through phosphorylation, adenylyl cyclase VII (AC VII) activity is up-regulated by PKC. The generation of cAMP activates protein kinase A (PKA), which can uncouple μ-opioid (μ) and GABAB receptors from their signaling pathway through phosphorylation of a downstream effector molecule (eg, G protein-coupled, inwardly rectifying K+, GIRK, channels). PKA can also potentially phosphorylate other channels (eg, canonical transient receptor potential [TRPC] channels) to alter their function (data not shown). In addition, the membrane-initiated E2 signaling through PKA can phosphorylate cAMP-responsive element binding protein (pCREB), which can alter gene transcription through its interaction with the cAMP response element (CRE). Therefore, the rapid membrane-initiated signaling can alter gene expression in an ERE-independent fashion.
Paper: Minireview: Neural Signaling of Estradiol in the Hypothalamus. Martin J. Kelly, et al. Mol Endocrinol. 2015 May;29(5):645-657. PMC4415204, F1
Pathway figure: Cellular actions of E2 in POMC neurons
